4-pyridoxate dehydrogenase
Rhea reaction RHEA:17085

Enzyme classification: EC 1.1.99.42, 4-pyridoxate dehydrogenase
Equation: 4-pyridoxate + A = 5-formyl-3-hydroxy-2-methylpyridine-4-carboxylate + AH2
Left side:
- 4-pyridoxate: CHEBI:30959; formula C8H8NO4, charge -1; SMILES Cc1ncc(CO)c(C(=O)[O-])c1O
- A [hydrogen acceptor]: CHEBI:13193; formula R, charge 0; SMILES *
Right side:
- 5-formyl-3-hydroxy-2-methylpyridine-4-carboxylate: CHEBI:140633; formula C8H6NO4, charge -1; SMILES Cc1ncc(C=O)c(C(=O)[O-])c1O
- AH2 [hydrogen donor]: CHEBI:17499; formula H2R, charge 0; SMILES [H]*[H]
Reaction SMILES (left to right): CC1=NC=C(CO)C(C(=O)[O-])=C1O.*>>CC1=NC=C(C=O)C(C(=O)[O-])=C1O.[H]*[H]
Status: approved, chemically balanced.
Gene Ontology function: GO:0047645 alkan-1-ol dehydrogenase (acceptor) activity
Cross-references: MetaCyc RXN-8757
Specific form of: a primary alcohol + A = an aldehyde + AH2 (RHEA:14685)
General form of 1 reaction(s):
- 5-formyl-3-hydroxy-2-methylpyridine-4-carboxylate + NADH + H(+) = 4-pyridoxate + NAD(+) (RHEA:63260)

Enzymes curated in Swiss-Prot (1 proteins, 1 organisms):
- Mesorhizobium japonicum (strain LMG 29417 / CECT 9101 / MAFF 303099) (Mesorhizobium loti (strain MAFF 303099)): padh1, 4-pyridoxate dehydrogenase (Q988C9; experimental; PMID:18216065)

Literature: PMID:6348042, PMID:18216065
